DNASE2
Organism: Homo sapiens
Identifier: O00115
Protein name: Deoxyribonuclease-2-alpha

Regulation collected from pathway and interaction resources:
- SP1 (Transcription factor Sp1) induces transcription of DNASE2 [ExTRI, TRRUST, DoRothEA confidence D; PMID 12694199]
- SP3 (Transcription factor Sp3) induces transcription of DNASE2 [ExTRI, GEREDB, RegNetwork, TRED, TRRUST, DoRothEA confidence A; PMID 12694199]

Intercellular roles and location: intracellular